Reaction: ATP + Taurocyamine <-> ADP + N-Phosphotaurocyamine (SABIO-RK)
Pathways: Taurine and hypotaurine metabolism
KEGG Reaction: R03785